MNXR203397: reaction in the MetaNetX namespace

Reaction: a 3-O-[N-acetyl-alpha-D-galactosaminyl]-L-threonyl-[protein] + CMP-N-acetyl-beta-neuraminate = CMP + a 3-O-[N-acetyl-alpha-neuraminosyl-(2->6)-N-acetyl-alpha-D-galactosaminyl]-L-threonyl-[protein]
Not balanced or not checked.
Compounds:
- a 3-O-[N-acetyl-alpha-D-galactosaminyl]-L-threonyl-[protein] (MNXM1090347; rheaG:11689)
- CMP-N-acetyl-beta-neuraminate (MNXM1103953; chebi:57812), C20H29N4O16P, charge -2, SMILES CC(=O)N[C@H]1[C@H]([C@H](O)[C@H](O)CO)O[C@](OP(=O)([O-])OC[C@H]2O[C@@H](N3C=CC(N)=NC3=O)[C@H](O)[C@@H]2O)(C(=O)[O-])C[C@@H]1O
- CMP (MNXM1103302; chebi:60377), C9H12N3O8P, charge -2, SMILES NC1=NC(=O)N([C@@H]2O[C@H](COP(=O)([O-])[O-])[C@@H](O)[C@H]2O)C=C1
- a 3-O-[N-acetyl-alpha-neuraminosyl-(2->6)-N-acetyl-alpha-D-galactosaminyl]-L-threonyl-[protein] (MNXM1563475; rheaG:19720)

The same reaction in each source database:
- Rhea 81643: a 3-O-[N-acetyl-alpha-D-galactosaminyl]-L-threonyl-[protein] + CMP-N-acetyl-beta-neuraminate = a 3-O-[N-acetyl-alpha-neuraminosyl-(2->6)-N-acetyl-alpha-D-galactosaminyl]-L-threonyl-[protein] + CMP + H(+)
